MIBiG BGC0000758: capsular polysaccharide

Organism: Staphylococcus aureus (NCBI taxon 1280)
Biosynthetic class: saccharide, exopolysaccharide
Locus: U10927.2, positions 11342-26879. Evidence linking the locus to the compound: Knock-out studies
Annotation: completeness complete, quality questionable.

Compounds
- capsular polysaccharide

Genes, in cluster order
- cap1A (AAA64640.1; 221 aa, + strand): type 1 capsule synthesis gene. predicted role: biosynthetic, additional
- cap1B (AAA64641.1; 228 aa, + strand): type 1 capsule synthesis gene. predicted role: biosynthetic, additional
- cap1C (AAA64642.1; 255 aa, + strand): type 1 capsule synthesis gene
- cap1D (AAA64643.1; 599 aa, + strand): type 1 capsule synthesis gene. predicted role: biosynthetic, additional; domain order NAD_binding_4
- cap1E (AAA64644.1; 440 aa, + strand): type 1 capsule synthesis gene
- cap1F (AAA64645.1; 396 aa, + strand): type 1 capsule synthesis gene. predicted role: biosynthetic, additional; domains Polysacc_synt
- cap1G (AAA64646.1; 172 aa, + strand): type 1 capsule synthesis gene. predicted role: biosynthetic, additional
- cap1H (AAA64647.1; 355 aa, + strand): type 1 capsule synthesis gene. predicted role: biosynthetic, additional; domains Glycos_transf_1
- cap1I (AAA64648.1; 334 aa, + strand): type 1 capsule synthesis gene. predicted role: biosynthetic, additional; domain order NAD_binding_4
- cap1J (AAA64649.1; 391 aa, + strand): type 1 capsule synthesis gene. predicted role: biosynthetic, additional; domains Glycos_transf_1
- cap1K (AAA64650.1; 449 aa, + strand): type 1 capsule synthesis gene
- cap1L (AAA64651.1; 424 aa, + strand): type 1 capsule synthesis gene. predicted role: biosynthetic, additional
- cap1M (AAA64652.1; 380 aa, + strand): type 1 capsule synthesis gene. predicted role: biosynthetic, additional; domains Glycos_transf_1
- cap1N (AAL26667.1; 185 aa, + strand): type 8 capsule synthesis gene. predicted role: biosynthetic, additional; domains Bac_transf
- cap1O (AAL26668.1; 287 aa, + strand): type 8 capsule synthesis gene. predicted role: biosynthetic, additional; domain order NAD_binding_4

References: PMID 7961465, PMID 12057957